MNXR157727: Galactolipid galactosyltransferase(18:1(9Z)/16:3(6Z,9Z,12Z))

Reaction: 1,2-Diacyl-sn-glycerol(16:1(9Z)/16:0) + Digalactosyl-diacylglycerol(18:1(9Z)/16:3(6Z,9Z,12Z)) = 1,2-Diacyl-3-O-galactosyl-sn-glycerol(16:1(9Z)/16:0) + 1,2-Diacyl-3-O-galactosyl-sn-glycerol(18:1(9Z)/16:3(6Z,9Z,12Z))
Not balanced or not checked.
Compounds:
- 1,2-Diacyl-sn-glycerol(16:1(9Z)/16:0) (MNXM1091520; biggM:12dgr1619Z160)
- Digalactosyl-diacylglycerol(18:1(9Z)/16:3(6Z,9Z,12Z)) (MNXM1092842; biggM:dgdg1819Z163n4)
- 1,2-Diacyl-3-O-galactosyl-sn-glycerol(16:1(9Z)/16:0) (MNXM1093366; biggM:mgdg1619Z160)
- 1,2-Diacyl-3-O-galactosyl-sn-glycerol(18:1(9Z)/16:3(6Z,9Z,12Z)) (MNXM1093375; biggM:mgdg1819Z163n4)

The same reaction in each source database:
- BiGG GGGT_OLE_HDTE_3_h (Galactolipid galactosyltransferase(18:1(9Z)/16:3(6Z,9Z,12Z))): 1,2-Diacyl-sn-glycerol(16:1(9Z)/16:0) + Digalactosyl-diacylglycerol(18:1(9Z)/16:3(6Z,9Z,12Z)) = 1,2-Diacyl-3-O-galactosyl-sn-glycerol(16:1(9Z)/16:0) + 1,2-Diacyl-3-O-galactosyl-sn-glycerol(18:1(9Z)/16:3(6Z,9Z,12Z))
